Organism: Homo sapiens

Receptors in cell-cell communication lists:
- NTNG1 (Netrin-G1): listed by Baccin 2019 (via LIANA), CellChatDB (via LIANA), CellChatDB v2, Cellinker (via LIANA), ConnectomeDB2025, HPMR (via LIANA), NicheNet v1, NicheNet v2, OmniPath ligrecextra; NGL signalling; cell-cell contact; KEGG: hsa04514; PMID 14595443, 23986473, 25411505, 21946559
- PTPRF (Receptor-type tyrosine-protein phosphatase F): listed by CellChatDB v2, CellPhoneDB v5, OmniPath ligrecextra; PTPR signalling; cell-cell contact; Signaling by Leucine Rich Repeat And Fibronectin; ligand-receptor; PMID 29674953, 23916315, 29100073, 34966732
- LRRTM4 (Leucine-rich repeat transmembrane neuronal protein 4): listed by Cellinker (via LIANA), NicheNet v2
- TMEM53 (Transmembrane protein 53): listed by Cellinker (via LIANA), NicheNet v2
- UNC5A (Netrin receptor UNC5A): listed by Cellinker (via LIANA), NicheNet v2
- BTN3A1 (Butyrophilin subfamily 3 member A1): listed by NicheNet v2
- LDLR (Low-density lipoprotein receptor): listed by NicheNet v2
- NTM (Neurotrimin): listed by NicheNet v2
- NTNG2 (Netrin-G2): listed by NicheNet v1; most lists have ligand and receptor the other way round; predicted
- SIGLEC15 (Sialic acid-binding Ig-like lectin 15): listed by NicheNet v2
- SIGLEC7 (Sialic acid-binding Ig-like lectin 7): listed by NicheNet v2
- SIGLEC8 (Sialic acid-binding Ig-like lectin 8): listed by NicheNet v2

Ligand: LRRC4C
Protein name: Leucine-rich repeat-containing protein 4C